# dimethylallyl-diphosphate:isopentenyldehydrorhodopin dimethylallyltransferase (hydrating, dihydrobisanhydrobacterioruberin-forming)
KEGG reaction R12286

## Equation
Dimethylallyl diphosphate + Isopentenyldehydrorhodopin + H2O <=> Dihydrobisanhydrobacterioruberin + Diphosphate

## Compounds
  H2O (C00001, H2O)
  Diphosphate (C00013, H4P2O7)
  Dimethylallyl diphosphate (C00235, C5H12O7P2)
  Isopentenyldehydrorhodopin (C22059, C45H64O)
  Dihydrobisanhydrobacterioruberin (C22060, C50H74O2)

## Substrate-product pairs
  Isopentenyldehydrorhodopin / Dihydrobisanhydrobacterioruberin (RC03572)

## Pathways
  Carotenoid biosynthesis (map00906)
  Metabolic pathways (map01100)
  Biosynthesis of secondary metabolites (map01110)

## Enzymes
  lycopene elongase/hydratase (dihydrobisanhydrobacterioruberin-forming) (EC 2.5.1.150)

## Orthologs
  lycopene elongase/hydratase (dihydrobisanhydrobacterioruberin-forming) (lyeJ, K20616)
